Possible Homo sapiens genes, matched automatically to the figure's text: ADCY1, PRKAR1B, ADCY2, ADCY8, PLA2G2D, PLA2G4D, PLA2G2E, ADCY3, ADCY5, PRKACA, PRKACB, PRKACG, PRKAR1A, ADCY6, PRKAR2A, PRKAR2B, PLA2G5, ADCY10, PLA2G12A, PLA2G6, PLA2G10, PLA2G12B, PLA2G2C, PLA2G3, PLA2G1B, PLA2G2A, PLA2G4A, ADCY7, ADCY9, ADCY4, PLA2G7, PLA2G4C, PLA2G2F

Caption: Scheme of altered signal transduction and enhanced opioid efficacy in GABAergic nerve terminals of PAG after chronic treatment with morphine. 1, In untreated tissue the dominant mechanism of presynaptic inhibition by μ-opioids is enhancement of the activity of a 4-AP and dendrotoxin-sensitive Kv channel via formation of phospholipase A2 (PLA2) metabolites. Inhibitors of adenylyl cyclase (AC) or protein kinase A (PKA) do not impair acute opioid actions (this is, therefore, a minor pathway under basal conditions). However, opioids can acutely inhibit GABAergic neurotransmission after stimulation of adenylyl cyclase by forskolin. 2, 4-AP and dendrotoxin largely abolish presynaptic inhibition during acute application of opioids but do not prevent presynaptic inhibition after chronic morphine treatment. 3, In contrast, adenylyl cyclase and protein kinase A inhibitors prevent presynaptic inhibition by opioids after chronic treatment with morphine. Basal and stimulated activity of adenylyl cyclase and perhaps other elements of the protein kinase A signaling cascade are hypertrophied after chronic morphine treatment, and μ-opioids can then efficaciously inhibit synaptic transmission via this mechanism. 4, Enhanced formation of cAMP and activity of protein kinase stimulate GABA release, thereby enhancing GABAergic synaptic transmission during naloxone-precipitated withdrawal.
Paper: Enhanced Opioid Efficacy in Opioid Dependence Is Caused by an Altered Signal Transduction Pathway. Susan L. Ingram, et al. J Neurosci. 1998 Dec 15;18(24):10269-10276. PMC6793345, Fig. 9
Pathway figure: Scheme of altered signal transduction and enhanced opioid efficacy in GABAergic nerve terminals of PAG after chronic treatment with morphine
